a CcmG protein with reduced cysteine residues (cpd48927) in ModelSEED biochemistry

formula C10H15N4O4R4S2, charge 1; SMILES *[NH2+]C(CS)C(=O)NC(*)C(=O)NC(*)C(=O)NC(CS)C(*)=O

MetaCyc Reduced-CcmG-Proteins

Formed in:
- Apocytochromes-c + a CcmG protein with an internal disulfide bridge <=> an apo-[c-type cytochrome] with a dislufide bridge + a CcmG protein with reduced cysteine residues (rxn57410)
Consumed in:
- a CcmG protein with reduced cysteine residues [outside] + an [oxidized DsbD protein] [inside] <=> a CcmG protein with an internal disulfide bridge [outside] + a [reduced DsbD protein] [inside] (rxn57343)
- ETR-Quinols + a CcmE-[c-type cytochrome--CcmH disulfide] complex + a CcmG protein with reduced cysteine residues <=> Cytochromes-c + Semiquinones + a c-type cytochrome biogenesis protein CcmE + a CcmH-CcmG disulfide (rxn58258)